Pathway: L-histidine degradation into L-glutamate
Organism: Gloeobacter violaceus (strain ATCC 29082 / PCC 7421)

Class: Amino-acid degradation

Sub-pathway: N-formimidoyl-L-glutamate from L-histidine
Step 1 of 3: Histidine ammonia-lyase, gene hutH (glr3066), UniProt Q7NCB3, EC 4.3.1.3
  L-histidine = trans-urocanate + NH4(+) [RHEA:21232]
  Location: Cytoplasm
  Evidence for the pathway: by sequence model
